jasmonoyl-amino acid conjugates biosynthesis I

Organism: Arabidopsis thaliana
Source: AraCyc 15.0

Identifier: PWY-6220
Synonyms: JA-amino acid conjugates biosynthesis; jasmonate-amino acid conjugates biosynthesis; jasmonyl-amino acid conjugates biosynthesis; jasmonoyl-amino acid biosynthesis
Pathway class: Jasmonate Biosynthesis
Linked pathways: a jasmonate -> jasmonic acid biosynthesis; (-)-jasmonate -> jasmonic acid biosynthesis
Evidence: experimental
References: PMID 15258265

Summary:
Jasmonates are an important class of compounds, related to (-)-jasmonate, found throughout the plant kingdom as well as in fungi [PMID 17513307]). These compounds may participate in a number of biological processes including resistance to herbivores and some pathogens, protection against ozone, senescence, and reproductive development (reviewed in [PMID 19025383, 17513307]). 

Many different jasmonate precursors and jasmonate derivatives have biological activity, including jasmonyl (JA)-amino acid conjugates. Different species may have a different array of JA-amino acid conjugates, and the biological activity of each compound may differ between species. For example, jasmonyl-isoleucine (JA-Ile) has been shown to have biological activity in a number of different plants, including Arabidopsis thaliana [PMID 15258265, 18247047], Nicotiana attenuata[PMID 17273867, 17085687], Achyranthes bidentata [PMID 18812165], barley [PMID 9315685], tomato [PMID 18458331], rice [PMID 9013895] and others. In Arabidopsis thaliana, JA-Ile promotes the interaction between COI1 (an F-box) protein and the JAZ1 repressor protein. In this manner, JA-Ile is believed to help destabilize the JAZ1 repressor and thereby promote JA-responsive transcription [PMID 17637677]. COI1 and JAZ homologs have been found in other plants, such as tomato, where they also bind in a JA-Ile-dependent manner, [PMID 18458331], indicating that JA-Ile might have a similar function in other plant species.

However, in Polygonum longisetum, a weed commonly found in Japan, a treatment of 100 uM JA-Ile fails to stimulate the normal JA-responsive emissions of volatile sesquiterpenes. Other differences in biological activity have been observed across species for many other conjugates including JA-ACC, JA-leucine, and JA-valine. 

Additional studies suggest that the specific isomeric forms of the same jasmonate can have very different biological effects. For example, initial studies suggested that (-)-JA-Ile was a biologically active phytohormone [PMID 17291501]. However, later work shows that (+)-7-iso-jasmonoyl-L-isoleucine is the biologically active form of the compound [PMID 19349968]. This compound exists at low levels in most commercial preparations of (-)-jasmonoyl-L-isoleucine and may explain the observed biologically activity originally associated with the (-)-JA-Ile diastereomer. A pure preparation of (-)-JA-Ile does does not promote JAZ/COI1 binding in vitro [PMID 19349968]. Interestingly, the biologically active form, (+)-7-iso-jasmonoyl-L-isoleucine, more closely resembles the potent bacterial phytotoxin coronatine than (-)-jasmonoyl-L-isoleucine does [PMID 19349968, 19377448].

In Arabidopsis, no biological function has been identified yet for JA-Leu, JA-Val, JA-Phe, JA-ACC even though there is evidence that all of these compounds exist in this plant [PMID 15258265]. It is unclear whether these are storage forms of JA or catabolic intermediates. Another important phytohormone, indole-3-acetic acid (IAA), can be conjugated with several amino acids, as shown in the indole-3-acetyl-amide conjugate biosynthesis pathway. Some of these compounds, such as IAA-aspartate are targeted for further breakdown ([PMID 9733548], (see indole-3-acetate degradation IV), while others, such as, IAA-alanine may serve as storage forms. A family of amido hydrolases can release free, active IAA from some of these "storage" IAA conjugates [PMID 7792259, 10072397]. But, to date, no JA-amido hydrolases (that could release free JA from the amino acid conjugates) have been identified in plants. However, this enzymatic activity has been detected in the fungus, Botryodiplodia theobromae [PMID 9141491]. Further work will be required to determine the metabolic and functional fate of the "inactive" JA-amino acid conjugates identified in Arabidopsis.

 In vitro, JAR1 can catalyze the addition of many different amino acids to jasmonate [PMID 15258265, 17291501, 18247047], but in a jar1 mutant background, only the levels of IAA-Ile are reduced suggesting that other enzymes must be responsible for the production of other JA-amino acid conjugates in Arabidopsis thaliana [PMID 15258265].

Reactions in order:
1. a jasmonate + L-phenylalanine + ATP => a jasmonoyl-L-phenylalanine + AMP + diphosphate (EC 6.3; RXN-10456)
   no enzyme is linked to this step in the database
2. a jasmonate + L-leucine + ATP => a jasmonoyl-L-leucine + AMP + diphosphate (EC 6.3; RXN-10459)
   enzyme: AT4G03400.1, encoded by AT4G03400.1; evidence: computational
3. a jasmonate + L-valine + ATP => a jasmonoyl-L-valine + AMP + diphosphate (EC 6.3; RXN-10457)
   enzyme: AT4G03400.1, encoded by AT4G03400.1; evidence: computational
   follows step 1
4. a jasmonate + L-isoleucine + ATP => a jasmonoyl-L-isoleucine + AMP + diphosphate (EC 6.3; RXN-10455)
   enzyme: jasmonyl-isoleucine synthetase, encoded by AT2G46370.4; Km L-isoleucine 30 µM; evidence: experimental, PMID 18247047, 15258265. Note: In many in vitro experiments involving JAR1, the exact stereochemistry of the JA used was not defined or a mixture of different stereoisomers was used in the reaction [PMID 15258265, 18247047]. There is also evidence that preparations of (-)-jasmonate may be contaminated with small amounts of (+)-7-iso-jasmonate [PMID 19349968].
   enzyme: jasmonyl-isoleucine synthetase, encoded by AT4G03400.1; evidence: computational
   follows step 1, 2
5. a jasmonate + 1-aminocyclopropane-1-carboxylate + ATP => a jasmonoyl-1-aminocyclopropane-1 carboxylate + AMP + diphosphate (EC 6.3; RXN-10439)
   no enzyme is linked to this step in the database
   follows step 1, 2, 3

Genes (2): DFL2, JAR1
